Reaction: (11Z)-hexadecenoyl-CoA (MNXM146245) + an oxidized electron-transfer flavoprotein (MNXM53428) = (2E,11Z)-hexadec-2,11-dienoyl-CoA (MNXM147627) + a reduced electron-transfer flavoprotein (MNXM2229)
Not balanced or not checked.
Compounds:
- (11Z)-hexadecenoyl-CoA (MNXM146245; chebi:86120), C37H60N7O17P3S, charge -4, SMILES CCCC/C=C\CCCCCCCCCC(=O)SCCNC(=O)CCNC(=O)[C@H](O)C(C)(C)COP(=O)([O-])OP(=O)([O-])OC[C@H]1O[C@@H](N2C=NC3=C2N=CN=C3N)[C@H](O)[C@@H]1OP(=O)([O-])[O-]
- an oxidized electron-transfer flavoprotein (MNXM53428; metacycM:ETF-Oxidized), C13H10N4O2*, charge -1, SMILES [*]CN1C2=CC(C)=C(C)C=C2N=C2C(=O)[N-]C(=O)N=C21
- (2E,11Z)-hexadec-2,11-dienoyl-CoA (MNXM147627; metacycM:CPD-17813), C37H58N7O17P3S, charge -4, SMILES CCCC/C=C\CCCCCCC/C=C/C(=O)SCCNC(=O)CCNC(=O)[C@H](O)C(C)(C)COP(=O)([O-])OP(=O)([O-])OC[C@H]1O[C@@H](N2C=NC3=C2N=CN=C3N)[C@H](O)[C@@H]1OP(=O)([O-])[O-]
- a reduced electron-transfer flavoprotein (MNXM2229; metacycM:ETF-Reduced), C13H13N4O2*, charge 0, SMILES [*]CN1C2=C(C=C(C)C(C)=C2)NC2=C1NC(=O)NC2=O

The same reaction in each source database:
- MetaCyc: (11Z)-hexadecenoyl-CoA + an oxidized electron-transfer flavoprotein + H+ => (2E,11Z)-hexadec-2,11-dienoyl-CoA + a reduced electron-transfer flavoprotein
- ModelSEED: H+ + ETF-Oxidized + (11Z)-hexadecenoyl-CoA = ETF-Reduced + (2E,11Z)-hexadec-2,11-dienoyl-CoA

Names: very-long-chain acyl-CoA dehydrogenase
EC numbers: 1.3.8.9 (very-long-chain acyl-CoA dehydrogenase)
Source identifiers: MetaCyc RXN-16557, ModelSEED rxn42873
MetaNetX MNXR120190
